Increase proliferation, Leydig cell
Key event 416, AOP-Wiki

Level of organisation: Cellular
Cell type: Leydig cell
Component: process cell proliferation (GO:0008283), action increased
Upstream events: Increase, Luteinizing hormone (LH)
Downstream events: Hyperplasia, Leydig cell

Part of:
- PPARα activation leading to impaired fertility in adult male rodents (AOP 51, as key event)